Compound: O-Phosphorylhomoserine
KEGG compound C05702

[Properties]
* Formula: C4H10NO6P
* Exact mass: 199.0246
* Mol weight: 199.10

[Reactions]
* O-Phosphorylhomoserine + L-Selenocysteine <=> L-Selenocystathionine + Orthophosphate (R04944, EC 2.5.1.48)

[Cross-references]
* PubChem: 8009
* ChEBI: 21969
* J-GLOBAL: J2.374.317E
